Relations of Homo sapiens YIF1B in Comparative Toxicogenomics Database, through Pathway Commons

YIF1B is affected by 4,4'-sulfonyldiphenol [PMID 34186270]; Resveratrol [PMID 23557933]; acrolein [PMID 32699268]; all-trans-retinoic acid [PMID 23724009]; alpha-pinene [PMID 32699268]; copper(II) sulfate [PMID 19549813]; cyclosporin A [PMID 20106945]; disodium selenite [PMID 18175754]; ivermectin [PMID 32959892]; ozone [PMID 32699268]; permethrin [PMID 37047231]; silicon dioxide [PMID 23806026]; sunitinib [PMID 31533062]; temozolomide [PMID 31758290]; valproic acid [PMID 23179753, 28001369, 29154799]; volatile organic compound [PMID 32699268].